Reaction: 2 Fe(III)-[cytochrome cL] + methanol = 2 Fe(II)-[cytochrome cL] + formaldehyde
Not balanced or not checked.
Compounds:
- Fe(III)-[cytochrome cL] (MNXM1090584; rheaG:12863)
- methanol (MNXM729799; chebi:17790), CH4O, charge 0, SMILES [H]OC([H])([H])[H]
- Fe(II)-[cytochrome cL] (MNXM1090585; rheaG:12864)
- formaldehyde (MNXM1364673; chebi:16842), CH2O, charge 0, SMILES [H]C([H])=O

The same reaction in each source database:
- Rhea: 2 Fe(III)-[cytochrome cL] + methanol = 2 Fe(II)-[cytochrome cL] + formaldehyde + 2 H(+)

Names: lanthanide-dependent methanol dehydrogenase; methanol dehydrogenase (cytochrome c)
EC numbers: 1.1.2.10 (lanthanide-dependent methanol dehydrogenase); 1.1.2.7 (methanol dehydrogenase (cytochrome c))
Source identifiers: Rhea 51008
MetaNetX MNXR169599
